Genomic and metabolic analysis of fluoranthene degradation pathway in Celeribacter indicus P73T
Genomic and metabolic analysis of fluoranthene degradation pathway in Celeribacter indicus P73T. Junwei Cao, et al. Sci Rep. 2015;5:7741. PMC4291564, F5

I to IV indicate the metabolites detected from the fluoranthene degradation experiment. Dashed arrows indicate two or more successive reactions. The numbers above the arrows represent the gene loci in the P73T genome (). No closely related homologues were found for Gene 1 (muconolactone delta-isomerase) and Gene 2 (salicylate 5-hydroxylase) in the genome.
